Pathway figure: Findings of network and pathway analysis
Paper: Blood Gene Signatures of Chagas Cardiomyopathy With or Without Ventricular Dysfunction. Ludmila Rodrigues Pinto Ferreira, et al. J Infect Dis. 2017 Feb 1;215(3):387-395. PMC6095079, F3
Candidate Homo sapiens genes, from OCR of the figure and alias matching: TMOD1, KIR2DL4, GZMB, GNLY, IFNG, KIR2DL3, PRF1, BCL2L1, KRT1, TGFBR3, BCR, ALAS2, ADGRG1, MYBL1, FCGR1A, KLRC2

Caption: Findings of network and pathway analysis. Ingenuity Pathway Analysis was performed with the list containing the 27 differentially expressed genes capable of segregating patients with moderate chronic Chagas cardiomyopathy (CCC) from those with severe CCC on the basis of their respective fold changes and P values. The most significant network generated was related to cell death and survival, hematological disease, immunological disease (P = 10–39). Genes upregulated in moderate as compared to severe CCC are depicted in red, while downregulated genes are depicted in green.
